A KEGG ortholog group

Pathways:
* Salmonella infection (map05132)

The ortholog described above: E3 ubiquitin-protein ligase SspH2
KEGG ortholog K15353
Symbol: sspH2

Cross-references:
* COG: COG4886

References:
* Bakowski MA et al. Salmonella-containing vacuoles: directing traffic and nesting to grow. Traffic 9:2022-31 (2008) doi:10.1111/j.1600-0854.2008.00827.x
* Miao EA et al. Salmonella effectors translocated across the vacuolar membrane interact with the actin cytoskeleton. Mol Microbiol 48:401-15 (2003) doi:10.1046/j.1365-2958.2003.t01-1-03456.x
* Quezada CM et al. A family of Salmonella virulence factors functions as a distinct class of autoregulated E3 ubiquitin ligases. Proc Natl Acad Sci U S A 106:4864-9 (2009) doi:10.1073/pnas.0811058106
